Nicotinate biosynthesis in Escherichia coli (strain K12)

Class: Cofactor biosynthesis

Sub-pathway: nicotinate from nicotinamide
Step 1 of 1: Nicotinamidase, gene pncA (b1768), UniProt P21369, EC 3.5.1.19, 3.5.1.-
  nicotinamide + H2O = nicotinate + NH4(+) [RHEA:14545] PMID:4399474, PMID:8726014
  pyrazinamide + H2O = pyrazine-2-carboxylate + NH4(+) [RHEA:35063] PMID:8726014
  Evidence for the pathway: curator inference (PMID:4399474)
